A KEGG ortholog group

## Pathways
  Staphylococcus aureus infection (map05150)

This ortholog is protein Map.
KEGG ortholog K14204
Symbol: eap, map

## References
  Massey RC et al. Use of peptide-major histocompatibility complex tetramer technology to study interactions between Staphylococcus aureus proteins and human cells. Infect Immun 75:5711-5 (2007) doi:10.1128/IAI.00875-07
  Chavakis T et al. Staphylococcus aureus extracellular adherence protein serves as anti-inflammatory factor by inhibiting the recruitment of host leukocytes. Nat Med 8:687-93 (2002) doi:10.1038/nm728
  Liu Y et al. RNAIII activates map expression by forming an RNA-RNA complex in Staphylococcus aureus. FEBS Lett 585:899-905 (2011) doi:10.1016/j.febslet.2011.02.021
